Left side:
- hexadecan-1-ol: CHEBI:16125; formula C16H34O, charge 0; SMILES CCCCCCCCCCCCCCCCO
- (9Z)-octadecenoyl-CoA [oleoyl-CoA(4−)]: CHEBI:57387; formula C39H64N7O17P3S, charge -4; SMILES CCCCCCCC/C=C\CCCCCCCC(=O)SCCNC(=O)CCNC(=O)[C@H](O)C(C)(C)COP(=O)([O-])OP(=O)([O-])OC[C@H]1O[C@@H](n2cnc3c(N)ncnc32)[C@H](O)[C@@H]1OP(=O)([O-])[O-]
Right side:
- hexadecyl (9Z)-octadecenoate [palmityl oleate]: CHEBI:75622; formula C34H66O2, charge 0; SMILES CCCCCCCC/C=C\CCCCCCCC(=O)OCCCCCCCCCCCCCCCC
- CoA [coenzyme A(4−)]: CHEBI:57287; formula C21H32N7O16P3S, charge -4; SMILES CC(C)(COP(=O)([O-])OP(=O)([O-])OC[C@H]1O[C@@H](n2cnc3c(N)ncnc32)[C@H](O)[C@@H]1OP(=O)([O-])[O-])[C@@H](O)C(=O)NCCC(=O)NCCS
Reaction SMILES (left to right): CCCCCCCCCCCCCCCCO.CCCCCCCC/C=C\CCCCCCCC(=O)SCCNC(=O)CCNC(=O)[C@H](O)C(C)(C)COP(=O)([O-])OP(=O)([O-])OC[C@H]1O[C@@H](N2C=NC3=C2N=CN=C3N)[C@H](O)[C@@H]1OP(=O)([O-])[O-]>>CCCCCCCC/C=C\CCCCCCCC(=O)OCCCCCCCCCCCCCCCC.CC(C)(COP(=O)([O-])OP(=O)([O-])OC[C@H]1O[C@@H](N2C=NC3=C2N=CN=C3N)[C@H](O)[C@@H]1OP(=O)([O-])[O-])[C@@H](O)C(=O)NCCC(=O)NCCS
Status: approved, chemically balanced.

Enzymes curated in Swiss-Prot (5 proteins, 3 organisms):
- Homo sapiens (Human): AWAT1, Acyl-CoA wax alcohol acyltransferase 1 (Q58HT5; physiological direction left-to-right; experimental; PMID:15671038); AWAT2, Acyl-CoA wax alcohol acyltransferase 2 (Q6E213; physiological direction left-to-right; experimental; PMID:15671038)
- Mycobacterium tuberculosis (strain ATCC 25618 / H37Rv): papA5, Phthiocerol/phthiodiolone dimycocerosyl transferase (P9WIN5; physiological direction left-to-right; experimental; PMID:15070765)
- Mus musculus (Mouse): Awat1, Acyl-CoA wax alcohol acyltransferase 1 (A2ADU9; physiological direction left-to-right; by similarity); Awat2, Acyl-CoA wax alcohol acyltransferase 2 (Q6E1M8; physiological direction left-to-right; by similarity)

Literature: PMID:35238077, PMID:15070765, PMID:15671038

These participants make up RHEA:38227: hexadecan-1-ol + (9Z)-octadecenoyl-CoA = hexadecyl (9Z)-octadecenoate + CoA
Gene Ontology function: GO:0047196 long-chain-alcohol O-fatty-acyltransferase activity
Specific form of: a long chain fatty alcohol + a fatty acyl-CoA = a long-chain alcohol wax ester + CoA (RHEA:38443)
